4'-hydroxywogonin
Homo sapiens, Comparative Toxicogenomics Database, MeSH C501636

Interactions in context:
- 4'-hydroxywogonin inhibits the reaction [IL6 protein results in increased phosphorylation of AKT1 protein] (PMID 30217479)
- [4'-hydroxywogonin co-treated with Wortmannin] inhibits the reaction [IL6 protein results in increased expression of and results in increased secretion of VEGFA protein] (PMID 30217479)
- [4'-hydroxywogonin co-treated with Wortmannin] inhibits the reaction [IL6 protein results in increased expression of VEGFA mRNA] (PMID 30217479)
- 4'-hydroxywogonin inhibits the reaction [IL6 protein results in increased expression of and results in increased secretion of VEGFA protein] (PMID 30217479)
- 4'-hydroxywogonin inhibits the reaction [IL6 protein results in increased expression of VEGFA mRNA] (PMID 30217479)

Effects on cell and tissue processes:
- 4'-hydroxywogonin inhibits the reaction [IL6 protein results in increased cell growth], in Colon, Cell Line, Tumor (PMID 30217479)
- 4'-hydroxywogonin results in decreased cell growth, in Colon, Cell Line, Tumor (PMID 30217479)
- 4'-hydroxywogonin results in decreased cell growth, in Human Umbilical Vein Endothelial Cells (PMID 30217479)
- 4'-hydroxywogonin inhibits the reaction [IL6 protein results in increased cell population proliferation], in Colon, Cell Line, Tumor (PMID 30217479)
